cntrob (ZFIN:ZDB-GENE-111208-1)
Organism: Danio rerio
Type: Gene Ontology causal activity model

Annotated activities:
- cntrob acts causally upstream of or within cilium assembly [mutant phenotype: PMID 29440264]